Cell adhesion
Organism: Homo sapiens
Source: ICELLNET complex, family

Members (149):
ADGRA2, ADGRB1, ADGRE5, ADGRL3, ANGPT1, ANGPT2, ANGPTL3, ANPEP, BSG, CADM1, CADM3, CADM4, CALR, CCL5, CCN1, CD14, CD177, CD209, CD24, CD34, CD38, CD40LG, CD44, CD47, CD63, CDH1, CEACAM1, CEACAM5, CEACAM6, CEACAM8, CFH, CHL1, CLEC4M, CNTN1, CRTAM, CSPG4, CXCL8, DCC, DSC1, DSC2, DSC3, DSCAM, DSCAML1, DSG1, DSG2, DSG3, DSG4, EDIL3, ESAM, F11R
F13A1, FBN1, FCER2, FGF1, FGF2, FLRT2, GLG1, GP1BA, HGF, HP, ICAM1, ICAM2, ICAM3, ICAM4, ICAM5, IGDCC3, IGDCC4, IL1RAP, IL1RAPL1, IL1RAPL2, IL32, ISLR2, ITGA1, ITGA2, ITGA2B, ITGA3, ITGA4, ITGA5, ITGA6, ITGA7, ITGA8, ITGA9, ITGAD, ITGAE, ITGAL, ITGAM, ITGAV, ITGAX, ITGB1, ITGB2, ITGB3, ITGB5, ITGB7, JAM2, JAM3, KLRG1, L1CAM, LRFN1, LRFN2, LRFN3
LRFN4, LRFN5, LRP1, MADCAM1, MCAM, MDK, MMP2, MUC7, NEO1, NID1, NRCAM, OMG, PECAM1, PLAUR, PLG, PODXL, PODXL2, PSG7, PSG9, PTPRD, PTPRF, PTPRJ, PTPRK, PTPRM, PTPRS, PTPRT, RSPO3, SCD5, SDC1, SDC2, SDC4, SELE, SELL, SELP, SELPLG, SEMA7A, SERPINE1, SERPING1, SPON2, SPP1, TFPI, THY1, TIMP1, TIMP2, TNC, TSPAN1, UNC5D, VCAM1, VTN